Relations of Homo sapiens SULT1A2 in KEGG, through Pathway Commons
The pairs below are inferred automatically from reactions and complexes. Any citations are for those, not for the pair itself.

SULT1A2 catalyses a step that follows the step catalysed by GAL3ST1.
SULT1A2 catalyses a step that precedes the step catalysed by GAL3ST1.